Relations of Homo sapiens LAMB2 in Comparative Toxicogenomics Database, through Pathway Commons

LAMB2 is affected by 17beta-estradiol [PMID 20823114]; 2,3,7,8-tetrachlorodibenzodioxine [PMID 20106945, 21570461, 21632981, 22574217, 24680724, 34747641]; 4,4'-sulfonyldiphenol [PMID 34186270]; 5-azacytidine [PMID 20823114]; Aflatoxin B2 alpha [PMID 30157460]; Arsenic [PMID 35994080]; Copper [PMID 30911355]; Rosiglitazone [PMID 19556978]; Vitamin E [PMID 19244175]; aflatoxin B1 [PMID 27153756]; all-trans-retinoic acid [PMID 23724009]; apigenin [PMID 26408079]; aristolochic acid A [PMID 33212167]; arsenite(3-) [PMID 23974009]; benzo[a]pyrene [PMID 30157460]; bisphenol A [PMID 25181051, 29275510, 32370801, 34186270]; bucladesine [PMID 20823114]; butanal [PMID 26079696]; chelator [PMID 30911355]; chrysin [PMID 26408079]; cisplatin [PMID 22023808, 27392435]; cyclosporin A [PMID 25562108, 27989131]; dexamethasone [PMID 25047013]; doxorubicin [PMID 29803840]; hydrogen peroxide [PMID 20044591].
LAMB2 is affected by kaempferol [PMID 26408079]; medroxyprogesterone acetate [PMID 20823114]; menadione [PMID 20044591]; methylmercury chloride [PMID 28001369]; nickel atom [PMID 24768652, 25583101]; perfluorooctanoic acid [PMID 26879310]; quercetin [PMID 26408079]; rutin [PMID 26408079]; sunitinib [PMID 31533062]; temozolomide [PMID 31758290]; tunicamycin [PMID 22378314]; valproic acid [PMID 25979313, 29154799].